# RPTOR
Organism: Homo sapiens
Modification: phosphorylation
Protein name: Regulatory-associated protein of mTOR

Substrates and sites (the sources may list a subunit or partner of the modifying enzyme):
1. EEF2K: Tyr69 [SIGNOR; PMID 35513296]; Ser70 [SIGNOR; PMID 35513296]; Ser72 [HPRD, PhosphoSite, SIGNOR, phosphoELM; PMID 35513296]; Ser74 [HPRD, PhosphoSite, SIGNOR, phosphoELM; PMID 35513296]
2. EIF4EBP1: Thr36 [KEA, REACH, RLIMS-P, SIGNOR, Sparser; PMID 11691836, 17386266, 10405182, 10471835, 12370290, 17510057, 20670887, 23077579, 9405468, 9465032]; Thr37 [SIGNOR; PMID 12747827, 23486913]; Thr45 [SIGNOR; PMID 9465032]; Thr46 [REACH, SIGNOR; PMID 26608079, 28374905, 12747827, 23486913]; Ser65 [SIGNOR; PMID 12747827, 23486913]; Thr70 [REACH, SIGNOR; PMID 29611762, 10942774, 12747827, 23486913]
3. ISCU: Ser14 [HPRD, PhosphoSite, SIGNOR; PMID 23508953]
4. JMJD1C: Thr505 [REACH, SIGNOR, Sparser; PMID 32034158]
5. MAF1: Ser60 [SIGNOR; PMID 20516213]; Ser68 [SIGNOR; PMID 20516213]; Ser75 [SIGNOR; PMID 20516213]
6. NRBF2: Ser113 [PhosphoSite, SIGNOR, Sparser; PMID 28059666]; Ser120 [PhosphoSite, SIGNOR, Sparser; PMID 28059666]
7. PIP4K2C: Ser324 [PhosphoSite, SIGNOR; PMID 25372051]; Ser328 [PhosphoSite, SIGNOR; PMID 25372051]
8. RPS6KB1: Thr390 [SIGNOR; PMID 11914378]; Thr412 [REACH, SIGNOR; PMID 28249155, 10567431, 10579915, 15809305, 17510057]
9. SGK1: Ser422 [SIGNOR; PMID 18925875, 18570873]
10. TFEB: Ser142 [REACH, RLIMS-P, SIGNOR, Sparser; PMID 22343943, 26076903, 26115100, 29457983, 30120233, 30894069, 31987928, 32662822, 33176151, 33252196, 33674554, 33679452, 34336103, 34769510, 35082964]; Ser211 [SIGNOR; PMID 22692423]